Curated chemical-gene interactions, Comparative Toxicogenomics Database
Organism: Homo sapiens

Interactions in context:
- the compound inhibits the reaction [SLC22A9 protein results in increased uptake of estrone sulfate] (PMID 17132213)

Effects on cell and tissue processes:
- [Rifampin results in increased xenobiotic catabolic process] which results in increased chemical synthesis of the compound, in Hepatocytes, Cell Line, Tumor (PMID 27917125)
- [Rifampin results in increased xenobiotic catabolic process] which results in increased chemical synthesis of the compound, in Hepatocytes, Cells, Cultured (PMID 27917125)

Compound: losartan carboxylic acid (MeSH C066026)
